A KEGG ortholog group

## Functional classification
- KEGG Orthology (KO) > Brite Hierarchies > Protein families: genetic information processing > DNA repair and recombination proteins
- Enzymes > 5. Isomerases > 5.6  Isomerases altering macromolecular conformation > 5.6.2  Enzymes altering nucleic acid conformation > 5.6.2.4  DNA 3'-5' helicase
- DNA repair and recombination proteins > Prokaryotic type > Other factors with a suspected DNA repair function > DNA helicases

This ortholog is ATP-dependent DNA helicase Rep.
KEGG ortholog K03656
Symbol: rep
EC: 5.6.2.4

## Genes in model organisms
- Escherichia coli K-12 MG1655: rep
- Pseudomonas aeruginosa PAO1: rep

## Cross-references
- COG: COG0210

## References
- Sladewski TE et al. Escherichia coli Rep DNA helicase and error-prone DNA polymerase IV interact physically and functionally. Mol Microbiol 80:524-41 (2011) doi:10.1111/j.1365-2958.2011.07590.x
